Causal activity model. Organism: Saccharomyces cerevisiae S288C.

1. activity of MRC1 [mutant phenotype: PMID 18632578]
   is causally upstream of or within replication fork processing [mutant phenotype: PMID 18632578]
2. activity of MRC1 [mutant phenotype: PMID 18851837]
   is causally upstream of or within step 3 (protein stabilization) [mutant phenotype: PMID 18851837]
3. protein stabilization
   input: POL2 [PMID 18851837]
4. activity of MRC1 [direct assay: PMID 18851837]
   is causally upstream of or within step 5 (protein stabilization) [direct assay: PMID 18851837]
5. protein stabilization
   input: POL2 [PMID 18851837]

Gene products: MRC1, POL2

Model: enabled by MRC1 Scer